A lipid-related gene of Macaca mulatta (LIPID MAPS Proteome Database).

KEGG pathways: Glycosphingolipid biosynthesis - globo series; Glycosphingolipid biosynthesis - lacto and neolacto series; Metabolic pathways
GO function: galactoside 2-alpha-L-fucosyltransferase activity (IEA)
GO component: membrane (IEA)
Domains: Glycosyl transferase, family 11

Together, these records describe FUT1, fucosyltransferase 1 (galactoside 2-alpha-L-fucosyltransferase, H blood group) (Macaca mulatta).